Automatic matches of the figure's words to Homo sapiens gene names (unchecked): CCL2, CCL5, IRF7, IL1B, SNCA, TNF, IFNG, ACE2, HLA-DRB5, STAT1, AGT, AKT1, IL6, HLA-DRA, PTGS2

Caption: Network connectivity pathway map of the downstream effects of simulated SARS-CoV-2 infection on the predicted activity of the NISP. COVID-19-induced inhibition of ACE2 upregulates IRF7, IL1B, TNF, HLA-DRB5, STAT1, AGT, AKT1, IL6, HLA-DRA, and PTGS2 and inhibits CCL2 and CCL5, causing increased activity of the NISP and an overall increase in SNCA expression, eventually leading to PD progression
Paper: Meta-Analysis of the Mechanisms Underlying COVID-19 Modulation of Parkinson’s Disease. Jonathan Zhang, et al. Int J Mol Sci. 2023 Sep;24(17). PMC10487929, F9
Pathway figure: Network connectivity pathway map of the downstream effects of simulated SARS-CoV-2 infection on the predicted activity of the NISP
